MNXR183807: reaction in the MetaNetX namespace

Reaction: hexadecanoyl-CoA (MNXM1106160) + ACP (MNXM740696) = CoA (MNXM727276) + O-(S-hexadecanoylpantetheine-4'-phosphoryl)-L-serine residue (MNXM728537)
Not balanced or not checked.
Compounds:
- hexadecanoyl-CoA (MNXM1106160; chebi:57379), C37H62N7O17P3S, charge -4, SMILES CCCCCCCCCCCCCCCC(=O)SCCNC(=O)CCNC(=O)[C@H](O)C(C)(C)COP(=O)([O-])OP(=O)([O-])OC[C@H]1O[C@@H](N2C=NC3=C2N=CN=C3N)[C@H](O)[C@@H]1OP(=O)([O-])[O-]
- ACP (MNXM740696; seedM:cpd11493)
- CoA (MNXM727276; chebi:57287), C21H32N7O16P3S, charge -4, SMILES CC(C)(COP(=O)([O-])OP(=O)([O-])OC[C@H]1O[C@@H](N2C=NC3=C2N=CN=C3N)[C@H](O)[C@@H]1OP(=O)([O-])[O-])[C@@H](O)C(=O)NCCC(=O)NCCS
- O-(S-hexadecanoylpantetheine-4'-phosphoryl)-L-serine residue (MNXM728537; chebi:78483), C30H55N3O9PS*2, charge -1, SMILES [*]N[C@@H](COP(=O)([O-])OCC(C)(C)[C@@H](O)C(=O)NCCC(=O)NCCSC(=O)CCCCCCCCCCCCCCC)C([*])=O

The same reaction in each source database:
- ModelSEED rxn41020: CoA + H+ + Palmitoyl-ACP = Palmitoyl-CoA + ACP
